Compound: Peimine
KEGG compound C10830
Also called: Verticine

## Properties
Formula: C27H45NO3
Exact mass: 431.3399
Mol weight: 431.65

## Classification
Phytochemical compounds > Alkaloids > Alkaloids derived by amination reactions > Steroid alkaloids

## Cross-references
CAS: 23496-41-5
PubChem: 13013
ChEBI: 9970
KNApSAcK: C00002271
J-GLOBAL: J16.034B
